Insect hormone biosynthesis in Arabidopsis thaliana
Subsystem of Published model iRS1597, a genome-scale metabolic model of Arabidopsis thaliana. It holds 1 reaction and 1 gene.
The model file names no subsystems; reactions are grouped by the subsystem or pathway that their identifiers have in BiGG, VMH, KEGG or MetaCyc, so a group may be only a fragment of its pathway.

reaction | equation | compartment | EC | gene rule | PMID
R08143_c | 20-Hydroxyecdysone <=> 20,26-Dihydroxyecdysone | cytoplasm | - | AT3G49640 | -